Caption: Biosynthetic pathways of L-ascorbate in plants and animals. The Man/Gal pathway is highlighted in yellow and the animal pathway is highlighted in green. The myo-inositol pathway is in red. Enzymes catalyzing the numbered reactions include: 1, phosphoglucose isomerase; 2, phosphomannose isomerase; 3, phosphomannomutase; 4, GDP-D-mannose pyrophosphorylase; 5, GDP-D-mannose 3′,5′-epimerase; 6, GDP-L-galactose phosphorylase; 7, L-galactose-1-P phosphatase; 8, L-galactose dehydrogenase; 9, L-galactono-1,4-lactone dehydrogenase; 10, phosphoglucomutase; 11, UDP-Glc pyrophosphorylase; 12, UDP-Glc dehydrogenase; 13, glucuronate-1-phosphate uridylyltransferase; 14, glucuronokinase; 15, glucuronate reductase; 16, aldono lactonase; 17, guluno-1,4-lactone dehydrogenase; 18, D-myo-inositol 3-phosphate synthase; 19, D-myo-inositol monophosphatase; 20, D-myo-inositol oxygenase.
Paper: Neutral invertase, hexokinase and mitochondrial ROS homeostasis. Li Xiang, et al. Plant Signal Behav. 2011 Oct;6(10):1567-1573. PMC3256386, F4
Pathway figure: Biosynthetic pathways of L-ascorbate in plants and animals
